Organism: Homo sapiens
Source: HGNC, mainclass

Members (14):
AHI1-DT, ANKRD13C-DT, COL25A1-DT, CTBP1-DT, FLVCR1-DT, IBA57-DT, IRX2-DT, MARCHF6-DT, NDUFV1-DT, PRDM10-DT, RNF32-DT, RPP38-DT, TMEM132E-DT, ZNF516-DT

Category: Divergent transcripts